Regulator: ZBTB3 (zinc finger and BTB domain containing 3)
Species: Homo sapiens
Database: CollecTRI2
Regulator class: DNA-binding transcription factor
Content: signed links from curated resources and from text mining of abstracts (ExTRI2); counts in brackets are statements of an increase or a decrease

Activated targets (2):
- IRF5 (interferon regulatory factor 5): ExTRI2; PMID 36869052, 36245280, 25205108
- SHH (sonic hedgehog signaling molecule): ExTRI2; PMID 31911863
